Type: synthetic organic

Targets:
FGR proto-oncogene, Src family tyrosine kinase [FGR] (inhibitor, inhibition; pIC50 6.2; human; PMID 21981714)
mechanistic target of rapamycin kinase [MTOR] (inhibitor, inhibition; pKi 7.8; human; PMID 21981714)
mitogen-activated protein kinase kinase kinase 9 [MAP3K9] (inhibitor, inhibition; pIC50 6.6; human; PMID 21981714)
phosphatidylinositol-4,5-bisphosphate 3-kinase catalytic subunit alpha [PIK3CA] (inhibitor, inhibition; pIC50 8.3; human; PMID 21981714)
phosphatidylinositol-4,5-bisphosphate 3-kinase catalytic subunit beta [PIK3CB] (inhibitor, inhibition; pIC50 7.6; human; PMID 21981714)
phosphatidylinositol-4,5-bisphosphate 3-kinase catalytic subunit delta [PIK3CD] (inhibitor, inhibition; pIC50 8.2; human; PMID 21981714)
phosphatidylinositol-4,5-bisphosphate 3-kinase catalytic subunit gamma [PIK3CG] (inhibitor, inhibition; pIC50 7.8; human; PMID 21981714)
spleen associated tyrosine kinase [SYK] (inhibitor, inhibition; pIC50 6.9; human; PMID 21981714)

Ligand: apitolisib